MNXR178648: GALt2 3

Reaction: PMF [side 1] + beta-D-galactose [side 1] = PMF [side 2] + beta-D-galactose [side 2]
Mass and charge balanced. Transport between compartments.
Compounds:
- PMF (MNXM01; mnx:PMF), H, charge 1, SMILES [H+]
- beta-D-galactose (MNXM112; chebi:27667), C6H12O6, charge 0, SMILES OC[C@H]1O[C@@H](O)[C@H](O)[C@@H](O)[C@H]1O

The same reaction in each source database:
- BiGG GALt2_3 (GALt2 3): H+ [cytosol] + Beta D-Galactose [cytosol] = Beta D-Galactose [extracellular] + H+ [extracellular]
- ModelSEED rxn29080 (TRANS-RXN-21.cp): H+ [outside] + beta D-Galactose [outside] = H+ [inside] + beta D-Galactose [inside]
- ModelSEED rxn29640 (TRANS-RXNAVI-26524.ce.brachyexp.GALACTOSE_GALACTOSE; TRANS-RXN-21.cp): H+ [outside] + beta D-Galactose [outside] = H+ [inside] + beta D-Galactose [inside]
